Organism: Pasteurellales
Source: RegPrecise 3
Regulator type: Transcription factor
Regulation mode: repressor
Genomes: Haemophilus influenzae Rd KW20 (9 genes); Mannheimia succiniciproducens MBEL55E (10 genes); Haemophilus somnus 2336 (13 genes); Actinobacillus succinogenes 130Z (9 genes)
Most common sites: AAATTGGTATTCCAATTT, TATTTGGTATTCCAAAAA, TTTTTGGAATACCAAATA, AAATTGGAATACCAATTT, CAAATGGTATACCAAAAT, ATATTGGTTTACCAATTT

Regulated gene orthologs, most conserved first:
- uxuP (predicted glucuronate TRAP transporter, periplasmic subunit): 4 of 4 genomes (HI0052, MS0542, HSM_1915, Asuc_0146)
- uxuQ (predicted hexuronate TRAP transporter, small subunit): 4 of 4 genomes (HI0051, MS0541, HSM_1916, Asuc_0147)
- uxuM (predicted hexuronate TRAP transporter, large subunit): 4 of 4 genomes (HI0050m, MS0540, HSM_1917, Asuc_0148)
- eda (2-dehydro-3-deoxyphosphogluconate aldolase (EC 4.1.2.14)): 4 of 4 genomes (HI0047, MS0546, HSM_0408, Asuc_0152)
- uxuR (Hexuronate utilization operon transcriptional repressor UxuR): 4 of 4 genomes (HI0054, MS0538, HSM_0414, Asuc_0150)
- uxuA (Mannonate dehydratase (EC 4.2.1.8)): 4 of 4 genomes (HI0055, MS0537, HSM_0415, Asuc_0151)
- kdgK (2-dehydro-3-deoxygluconate kinase (EC 2.7.1.45)): 3 of 4 genomes (HI0049, MS0545, Asuc_0153)
- uxuB (D-mannonate oxidoreductase (EC 1.1.1.57)): 3 of 4 genomes (HI0048, MS0543, HSM_0413)
- HI0053 (Oxidoreductase, zinc-binding dehydrogenase family (EC 1.1.1.-)): 2 of 4 genomes (HI0053, HSM_1914)
- lfaA (Alpha-glucosidase (EC 3.2.1.20)): 2 of 4 genomes (MS0539, Asuc_0149)
- uxaC (Uronate isomerase (EC 5.3.1.12)): 2 of 4 genomes (MS0544, HSM_0409)
- uidA (beta-D-glucuronidase): 1 of 4 genomes (HSM_0411)
- uidB (glucuronides GPH transporter): 1 of 4 genomes (HSM_0410)
- uxaA (Altronate hydrolase (EC 4.2.1.7)): 1 of 4 genomes (Asuc_0154)

Regulog: UxuR - Pasteurellales
Biological process: Glucuronate utilization
Effector: Glucuronate
Regulator family: GntR/Others
